The MAPK signaling pathway functions in regulating the integrity of the HTB and spermatogenesis in E
ERK/CREB and p38 MAPK/MMP14 Signaling Pathway Influences Spermatogenesis through Regulating the Expression of Junctional Proteins in Eriocheir sinensis Testis. Hong-Yu Qi, et al. Int J Mol Sci. 2024 Jul;25(13). PMC11242087, F10

Model of the MAPK signaling pathway functions in regulating the integrity of the HTB and spermatogenesis in E. sinensis. ERK and p38 MAPK modulate the expression of es-MMP14, which can degrade junctional proteins, such as ZO-1. In addition, es-CREB may regulate the transcription level of ZO-1 as a transcription factor downstream of ERK. JNK participates in the maintenance of the HTB integrity via the distribution of junctional proteins, which is decided by cytoskeleton. Normal MAPK signaling pathway is critical for the functional HTB and spermatogenesis in E. sinensis

Automatic matches of the figure's words to Homo sapiens gene names (unchecked): EPHB2, MAPK1, MAPK3, CREB1, CREB3, CREB5, CREB3L1, CREB3L2, CREB3L3, CREB3L4, CREM, ATF1, ATF2, MAPK8, MAPK9, MAPK10, ZNF148, CRK, MAPK14, AIMP2, GRAP2, AHSA1, POLDIP2, MAPK11, MAPK12, MAPK13, TJP1, MMP14, XM
